Compound: Cyclic alcohol
KEGG compound C03491

[Reactions]
- Cyclic alcohol + Quinone <=> Cyclic ketone + Hydroquinone (R09742, EC 1.1.5.7)

[Comment]
- Generic compound in reaction hierarchy

[Cross-references]
- PubChem: 6303
- ChEBI: 3993
